Pathway: L-histidine degradation into L-glutamate
Organism: Ruegeria pomeroyi (strain ATCC 700808 / DSM 15171 / DSS-3) (Silicibacter pomeroyi)

Class: Amino-acid degradation

Sub-pathway: N-formimidoyl-L-glutamate from L-histidine
Step 1 of 3: Histidine ammonia-lyase, gene hutH (SPO2192), UniProt Q5LRD8, EC 4.3.1.3
  L-histidine = trans-urocanate + NH4(+) [RHEA:21232]
  Location: Cytoplasm
  Evidence for the pathway: by sequence model
Step 3 of 3: Imidazolonepropionase, gene hutI (SPO2191), UniProt Q5LRD9, EC 3.5.2.7
  4-imidazolone-5-propanoate + H2O = N-formimidoyl-L-glutamate [RHEA:23660]
  Cofactors: Zn(2+), Fe(3+)
  Location: Cytoplasm
  Function: Catalyzes the hydrolytic cleavage of the carbon-nitrogen bond in imidazolone-5-propanoate to yield N-formimidoyl-L-glutamate. It is the third step in the universal histidine degradation pathway.
  Evidence for the pathway: by sequence model
